Organism: Xylella fastidiosa (strain M12)

Sub-pathway: precorrin-2 from uroporphyrinogen III
Step 1 of 1: Siroheme synthase, gene cysG (Xfasm12_2018), UniProt B0U4X0, EC 2.1.1.107, 1.3.1.76, 4.99.1.4
  uroporphyrinogen III + 2 S-adenosyl-L-methionine = precorrin-2 + 2 S-adenosyl-L-homocysteine + H(+) [RHEA:32459]
  precorrin-2 + NAD(+) = sirohydrochlorin + NADH + 2 H(+) [RHEA:15613]
  siroheme + 2 H(+) = sirohydrochlorin + Fe(2+) [RHEA:24360]
  Function: Multifunctional enzyme that catalyzes the SAM-dependent methylations of uroporphyrinogen III at position C-2 and C-7 to form precorrin-2 via precorrin-1. Then it catalyzes the NAD-dependent ring dehydrogenation of precorrin-2 to yield sirohydrochlorin. Finally, it catalyzes the ferrochelation of sirohydrochlorin to yield siroheme.
  Evidence for the pathway: by sequence model

Sub-pathway: sirohydrochlorin from precorrin-2
Step 1 of 1: Siroheme synthase, gene cysG (Xfasm12_2018), UniProt B0U4X0, EC 2.1.1.107, 1.3.1.76, 4.99.1.4
  uroporphyrinogen III + 2 S-adenosyl-L-methionine = precorrin-2 + 2 S-adenosyl-L-homocysteine + H(+) [RHEA:32459]
  precorrin-2 + NAD(+) = sirohydrochlorin + NADH + 2 H(+) [RHEA:15613]
  siroheme + 2 H(+) = sirohydrochlorin + Fe(2+) [RHEA:24360]
  Function: Multifunctional enzyme that catalyzes the SAM-dependent methylations of uroporphyrinogen III at position C-2 and C-7 to form precorrin-2 via precorrin-1. Then it catalyzes the NAD-dependent ring dehydrogenation of precorrin-2 to yield sirohydrochlorin. Finally, it catalyzes the ferrochelation of sirohydrochlorin to yield siroheme.
  Evidence for the pathway: by sequence model

Pathway: adenosylcobalamin biosynthesis (cofactor biosynthesis) in Xylella fastidiosa (strain M12).
